ASB18 (Homo sapiens): relations recorded in Comparative Toxicogenomics Database
This database curates links between chemicals and genes. Its gene-to-gene pairs are inferred by rule, often only because both genes are linked to the same chemical, so the cited papers may not show a direct effect.

ASB18 is affected by Aflatoxin B2 alpha [PMID 30157460]; Arsenic [PMID 25304211]; CGP 52608 [PMID 28238834]; Resveratrol [PMID 23557933]; benzo[a]pyrene [PMID 27901495]; butanal [PMID 26079696]; doxorubicin [PMID 29803840]; propanal [PMID 26079696]; valproic acid [PMID 29154799].
ASB18 is in a complex with RORA.